# GDP-L-fucose + iso-nLc8Cer <=> GDP + Monofucosyllactoisooctaosylceramide
KEGG reaction R06089

Equation:
GDP-L-fucose + iso-nLc8Cer <=> GDP + Monofucosyllactoisooctaosylceramide

Pathways:
Glycosphingolipid biosynthesis - lacto and neolacto series (map00601)

Enzymes:
type 1 galactoside alpha-(1,2)-fucosyltransferase (EC 2.4.1.69)

Orthologs:
galactoside 2-L-fucosyltransferase 1/2 (FUT1_2, K00718): human FUT1, FUT2

Comment:
subsequently R06090
